(4-(m-Chlorophenylcarbamoyloxy)-2-butynyl)trimethylammonium Chloride
Mus musculus, Comparative Toxicogenomics Database, MeSH D008455

Interactions in context:
- CHRM1 protein results in increased susceptibility to (4-(m-Chlorophenylcarbamoyloxy)-2-butynyl)trimethylammonium Chloride (PMID 11392617)
